CellML model, repository biosimulations/biosimulations-physiome: Guyton Model: muscle_O2_delivery

Publication: PMID 4334846

This is a CellML 1.1 version of the Muscle Oxygen Delivery Module of the Guyton Circulation model. To run, click on "Solve using OpenCell" and all dependent files and components will be imported. To run offline, please download all files from the workspace into the same directory and open "M_O2_delivery_parent.cellml" in OpenCell.
This CellML model has been validated. Due to the differences between procedural code (in this case C-code) and declarative languages (CellML), some aspects of the original model were not able to be encapsulated by the CellML model (such as the damping of variables). This may effect the transient behaviour of the model, however the steady-state behaviour would remain the same. The equations in this file and the steady-state output from the model conform to the results from the MODSIM program.
Arthur Guyton (1919-2003) was an American physiologist who became famous for his 1950s experiments in which he studied the physiology of cardiac output and its relationship with the peripheral circulation. The results of these experiments challenged the conventional wisdom that it was the heart itself that controlled cardiac output. Instead Guyton demonstrated that it was the need of the body tissues for oxygen which was the real regulator of cardiac output. The "Guyton Curves" describe the relationship between right atrial pressures and cardiac output, and they form a foundation for understanding the physiology of circulation.
The Guyton model of fluid, electrolyte, and circulatory regulation is an extensive mathematical model of human circulatory physiology, capable of simulating a variety of experimental conditions, and contains a number of linked subsystems relating to circulation and its neuroendocrine control.
This is a CellML translation of the Guyton model of the regulation of the circulatory system. The complete model consists of separate modules each of which characterise a separate physiological subsystems. The Circulation Dynamics is the primary system, to which other modules/blocks are connected. The other modules characterise the dynamics of the kidney, electrolytes and cell water, thirst and drinking, hormone regulation, autonomic regulation, cardiovascular system etc, and these feedback on the central circulation model. The CellML code in these modules is based on the C code from the programme C-MODSIM created by Dr Jean-Pierre Montani.
The tissues of the body are divided into non-muscle tissues and muscle tissues, and the delivery of oxygen to each one of these is calculated separately. The principal reason for this separation is that during muscle activity, the delivery of oxygen to the muscles increases tremendously and correspondingly affects the blood flow through the muscles. This particular CellML model describes the delivery of oxygen to the muscle, and several aspects of local cellular usage of oxygen are also calculated.
There are several publications referring to the Guyton model. One of these papers is cited below:
Circulation: Overall Regulation, A.C. Guyton, T.G. Coleman, and H.J. Granger, 1972, Annual Review of Physiology , 34, 13-44. PubMed ID: 4334846

Component input_values
  values: BFM = 0.989949 L per minute, OVA = 204.497 mL per L, HM = 40.0381, AOM = 1.00002